Dopamine
Danio rerio, Comparative Toxicogenomics Database, MeSH D004298

Effects on cell and tissue processes:
- 3-methyladenine inhibits the reaction [[fenvalerate affects dopamine metabolic process] which results in decreased abundance of Dopamine], in Embryo, Nonmammalian (PMID 31734597)
- [Acetic Acid affects dopamine metabolic process] which results in decreased abundance of Dopamine, in Brain (PMID 37683694)
- [fenvalerate affects dopamine metabolic process] which results in decreased abundance of Dopamine, in Embryo, Nonmammalian (PMID 31734597)
- [Rotenone affects dopamine metabolic process] which results in decreased abundance of Dopamine, in Brain (PMID 27866991, 37683694)
- Rotenone inhibits the reaction [[Acetic Acid affects dopamine metabolic process] which results in decreased abundance of Dopamine], in Brain (PMID 37683694)
- [tris(1,3-dichloro-2-propyl)phosphate affects dopamine metabolic process] which results in decreased abundance of Dopamine, in Brain (PMID 31731001)
- [Acrylamide results in increased neurotransmitter metabolic process] which results in decreased abundance of Dopamine, in Brain (PMID 29784925)
- [Aluminum Chloride results in increased neurotransmitter metabolic process] which results in decreased abundance of Dopamine, in Brain (PMID 35843305)
- [Glyphosate affects neurotransmitter metabolic process] which results in increased abundance of Dopamine, in Telencephalon (PMID 33220538)
- [penconazole results in decreased neurotransmitter metabolic process] which results in decreased abundance of Dopamine, in Tissues (PMID 32892009)
- [Pilocarpine results in increased neurotransmitter metabolic process] which results in increased abundance of Dopamine, in Tissues (PMID 30954810)
